S-adenosyl-L-methionine biosynthesis in Escherichia coli (strain ATCC 8739 / DSM 1576 / NBRC 3972 / NCIMB 8545 / WDCM 00012 / Crooks)

Class: Amino-acid biosynthesis

Sub-pathway: S-adenosyl-L-methionine from L-methionine
Step 1 of 1: S-adenosylmethionine synthase, gene metK (EcolC_0772), UniProt B1IT65, EC 2.5.1.6
  L-methionine + ATP + H2O = S-adenosyl-L-methionine + phosphate + diphosphate [RHEA:21080]
  Cofactors: Mg(2+), K(+)
  Location: Cytoplasm
  Evidence for the pathway: by sequence model
